Hlcs (MGI:MGI:894646)
Organism: Mus musculus
Type: Gene Ontology causal activity model

Other statements:
- Hlcs (located in mitochondrion (part of brain)) [PMID 14651853]
- Hlcs (located in mitochondrion (part of liver)) [PMID 14651853]
- Hlcs (located in mitochondrion (part of metanephros)) [PMID 14651853]